pectin lyase A (polysaccharide lyase 1 family) (EC 4.2.2.10): catalytic mechanism

Pectin lyases are enzymes that catalyse the degradation of pectin, a main structural polysaccharide of the primary cell wall and middle lamella of higher plants. Pectin is a methylesteried form of polygalacturonic acid. The enzymes utilise a beta-elimination reaction to cleave the alpha-d-(1,4) glycosidic bond between galacturonosyl residues in the homogalacturonan (the so-called `smooth') part of the pectin molecule, resulting in the formation of a C4-C5 double bond at the non-reducing end of the cleaved polysaccharide. Pectin lyases belong to the family of polysaccharide lyases of which currently 12 families are known. In addition to the role of pectin lyase in microbial phytopathogenesis, this enzyme has biotechnological potential in fruit juice industries due to the fact that it degrades pectin without disturbing the ester group which is responsible for specific aroma of the juice and also it does not lead to methanol formation which is toxic. This enzyme has potential applications also in textile industries, in degumming and retting of natural fibers like ramie, hemp, jute, flax, etc.
Reference protein: Pectin lyase A, pelA (Q01172) of Aspergillus niger
Reaction: apiogalacteronin (CHEBI:60176) => 4-Deoxy-alpha-L-erythro-hex-4-enopyranuronoside (CHEBI:1822) + D-galactopyranuronic acid (CHEBI:4153)

Catalytic residues:
- Lys259 (Lys239 in PDB 1idj chain A, CATH 2.160.20.10): electrostatic stabiliser
- Asp174 (Asp154 in PDB 1idj chain A, CATH 2.160.20.10): electrostatic stabiliser
- Arg196 (Arg176 in PDB 1idj chain A, CATH 2.160.20.10): electrostatic stabiliser
- Arg256 (Arg236 in PDB 1idj chain A, CATH 2.160.20.10): proton shuttle (general acid/base)

Mechanism proposal 1 (rating 3 of 3): Arg236 is the catalytic base that initiates the beta-elimination reaction on pectin polymers which results in the formation of 4,5-unsaturated oligogalacturonides.
Step 1. 
References: Identification of amino acid residues critical for catalysis and stability in Aspergillus niger family 1 pectin lyase A (PMID:12418964); Convergent evolution sheds light on the anti-beta -elimination mechanism common to family 1 and 10 polysaccharide lyases. (PMID:12221284)
